Cortisone
Homo sapiens, Comparative Toxicogenomics Database, MeSH D003348

Cortisone results in decreased expression of:
- IL1B, IL6 (PMID 27288094)

Cortisone results in increased activity of protein:
- NR3C1, NR3C2 (PMID 15780662)

Cortisone binds to protein:
- NR3C1 (PMID 15705660)

Cortisone results in increased expression of mRNA:
- PPARGC1A (PMID 23056435)

Interactions in context:
- [Calcitriol co-treated with Cortisone] results in decreased expression of ADIPOQ mRNA (PMID 19918113)
- [AKR1D1 protein co-treated with NADP] results in increased reduction of Cortisone (PMID 25500266)
- DHRS7 protein results in increased reduction of Cortisone (PMID 24246760)
- [Calcitriol co-treated with Cortisone] results in increased expression of HSD11B1 mRNA (PMID 19918113)
- HSD11B1 protein affects the metabolism of Cortisone (PMID 16054388)
- [HSD11B1 protein results in increased activity of Cortisone] inhibits the reaction [sulforaphane results in increased activity of NFE2L2 protein] (PMID 22606287)
- HSD11B1 protein results in increased metabolism of Cortisone (PMID 16751407)
- [HSD11B1 protein results in increased oxidation of Hydrocortisone] which results in increased chemical synthesis of Cortisone (PMID 26859423)
- HSD11B1 protein results in increased reduction of Cortisone (PMID 26859423)
- [HSD11B1 protein results in increased reduction of Cortisone] which results in increased chemical synthesis of Hydrocortisone (PMID 26859423)
- [Mifepristone binds to and results in decreased activity of NR3C1 protein] inhibits the reaction [[HSD11B1 protein results in increased activity of Cortisone] inhibits the reaction [sulforaphane results in increased activity of NFE2L2 protein]] (PMID 22606287)
- HSD11B2 protein results in increased chemical synthesis of Cortisone (PMID 22796344)
- [HSD11B2 protein results in increased oxidation of Hydrocortisone] which results in increased chemical synthesis of Cortisone (PMID 26859423)
- Ziram inhibits the reaction [[HSD11B2 protein results in increased oxidation of Hydrocortisone] which results in increased chemical synthesis of Cortisone] (PMID 26859423)
- perfluorooctane sulfonic acid inhibits the reaction [Cortisone results in decreased expression of IL1B] (PMID 27288094)
- perfluorooctane sulfonic acid inhibits the reaction [Cortisone results in decreased expression of IL6] (PMID 27288094)
- Cortisone inhibits the reaction [SLC22A2 protein results in increased uptake of 4-(4-dimethylaminostyryl)-1-methylpyridinium] (PMID 21599003)

Effects on cell and tissue processes:
- Cortisone promotes the reaction [Calcitriol results in decreased apoptotic process], in Adipocytes (PMID 19918113)
- [Ketoconazole affects C21-steroid hormone metabolic process] which results in decreased abundance of Cortisone, in Adrenal Cortex, Cell Line (PMID 23038793)
- [Colforsin results in increased corticosteroid hormone secretion] which results in increased secretion of Cortisone, in Adrenal Cortex, Cell Line, Tumor (PMID 31557376)
- triptolide inhibits the reaction [[Colforsin results in increased corticosteroid hormone secretion] which results in increased secretion of Cortisone], in Adrenal Cortex, Cell Line, Tumor (PMID 31557376)
- [Clotrimazole results in increased negative regulation of steroid hormone biosynthetic process] which results in decreased abundance of Cortisone, in Adrenal Cortex, Cell Line, Tumor (PMID 31330226)
- [Duloxetine Hydrochloride results in increased negative regulation of steroid hormone biosynthetic process] which results in decreased abundance of Cortisone, in Adrenal Cortex, Cell Line, Tumor (PMID 29100959)
- [Tramadol results in increased negative regulation of steroid hormone biosynthetic process] which results in decreased abundance of Cortisone, in Adrenal Cortex, Cell Line, Tumor (PMID 29100959)
- [Venlafaxine Hydrochloride results in increased negative regulation of steroid hormone biosynthetic process] which results in decreased abundance of Cortisone, in Adrenal Cortex, Cell Line, Tumor (PMID 29100959)
- [Fluconazole affects regulation of steroid hormone biosynthetic process] which results in decreased abundance of Cortisone, in Adrenal Cortex, Cell Line, Tumor (PMID 31330226)
- [Ketoconazole affects regulation of steroid hormone biosynthetic process] which results in decreased abundance of Cortisone, in Adrenal Cortex, Cell Line, Tumor (PMID 31330226)
- [Miconazole affects regulation of steroid hormone biosynthetic process] which results in decreased abundance of Cortisone, in Adrenal Cortex, Cell Line, Tumor (PMID 31330226)
- Cortisone promotes the reaction [Calcitriol results in increased response to oxidative stress], in Adipocytes (PMID 19918113)
- [Atorvastatin results in decreased steroid biosynthetic process] which results in decreased abundance of Cortisone, in Adrenal Cortex, Cell Line, Tumor (PMID 29574565)
